Fgf21 (MGI:MGI:1861377)
Organism: Mus musculus
Type: Gene Ontology causal activity model

Annotated activities:
- Fgf21 acts causally upstream of or within positive regulation of cell population proliferation [genetic interaction: PMID 18187602]
- Fgf21 acts causally upstream of or within positive regulation of MAPKKK cascade by fibroblast growth factor receptor signaling pathway [genetic interaction: PMID 18187602]